MNXR204920: reaction in the MetaNetX namespace

Reaction: UDP + (Gal)3 (Glc)1 (GlcNAc)3 (Cer)1 = UDP-N-acetyl-alpha-D-glucosamine + alpha-D-galactose 1-phosphate
Not balanced or not checked.

The same reaction in each source database:
- VMH GCNTg: UDP-N-acetyl-alpha-D-glucosamine(2-) + i-antigen => h + UDP + (Gal)3 (Glc)1 (GlcNAc)3 (Cer)1
- VMH HMR_0906: UDP-N-acetyl-alpha-D-glucosamine(2-) + i-antigen => h + UDP + (Gal)3 (Glc)1 (GlcNAc)3 (Cer)1
